EC 2.5.1.1: dimethylallyltranstransferase (BRENDA) (part 1 of 2)
Reaction: dimethylallyl diphosphate + isopentenyl diphosphate = diphosphate + geranyl diphosphate
Class: Transferases > Transferring alkyl or aryl groups, other than methyl groups > Transferring alkyl or aryl groups, other than methyl groups (only sub-subclass identified to date)
Synonyms: (E)-geranyl diphosphate synthase, AnaPT, dimethylallyl transferase, farnesyl diphosphate synthase, FgaPT2, FPPS, geranyl diphosphate synthase, geranyl pyrophosphate synthase, geranylgeranyl pyrophosphate synthase, GPP (C5) synthase, GPP synthase, GPP/FPP synthase, GPPS, IDS, IDS1, IDS2, IdsA, isoprenyl diphosphate synthase, PcIDS1, Rv0989c
BRENDA pathways: isoprenoid biosynthesis
KEGG pathways: Biosynthesis of secondary metabolites; Terpenoid backbone biosynthesis
MetaCyc pathways: (3R)-linalool biosynthesis; (3S)-linalool biosynthesis; acetylaszonalenin biosynthesis; all-trans-farnesol biosynthesis; bisabolene biosynthesis (engineered); geranyl diphosphate biosynthesis; ipsdienol biosynthesis; linalool biosynthesis I; methyl phomopsenoate biosynthesis; mono-trans, poly-cis decaprenyl phosphate biosynthesis; stellatic acid biosynthesis; trans, trans-farnesyl diphosphate biosynthesis; viridicatumtoxin biosynthesis

Protein in Homo sapiens: FDPS (P14324) [Han 2019, Park 2017]
Natural substrates and products in Homo sapiens: dimethylallyl diphosphate + isopentenyl diphosphate -> diphosphate + geranyl diphosphate (reaction of EC 2.5.1.1, the enzyme catalyzes the condensation of dimethylallyl pyrophosphate and isopentenyl pyrophosphate, forming geranyl pyrophosphate and then farnesyl pyrophosphate) [Han 2019]; geranyl diphosphate + isopentenyl diphosphate -> diphosphate + (2E,6E)-farnesyl diphosphate (reaction of EC 2.5.1.10, the enzyme catalyzes the condensation of dimethylallyl pyrophosphate and isopentenyl pyrophosphate, forming geranyl pyrophosphate and then farnesyl pyrophosphate) [Han 2019]; dimethylallyl diphosphate + isopentenyl diphosphate -> diphosphate + geranyl diphosphate (the enzyme catalyses the sequential condensation of dimethylallyl diphosphate with isopentenyl diphosphate (IPP) and the resulting geranyl diphosphate (GPP) with another unit of IPP, eventually producing the 15-carbon isoprenoid farnesyl diphosphate) [Park 2017]; geranyl diphosphate + isopentenyl diphosphate -> diphosphate + (2E,6E)-farnesyl diphosphate (reaction of EC 2.5.1.10. The enzyme catalyses the sequential condensation of dimethylallyl diphosphate with isopentenyl diphosphate (IPP) and the resulting geranyl diphosphate (GPP) with another unit of IPP, eventually producing the 15-carbon isoprenoid farnesyl diphosphate) [Park 2017]
Substrates and products in Homo sapiens: dimethylallyl diphosphate + isopentenyl diphosphate -> diphosphate + geranyl diphosphate (the enzyme catalyzes the condensation of dimethylallyl pyrophosphate and isopentenyl pyrophosphate, forming geranyl pyrophosphate and then farnesyl pyrophosphate) [Han 2019]
Inhibitors (-) in Homo sapiens: (4bR,8aS)-4b-(5-acetyl-1,3,4-oxadiazol-2-yl)-8,8-dimethyl-2-(propan-2-yl)-5,6,7,8,8a,9-hexahydrophenanthrene-3,4,10(4bH)-trione [Han 2019]; (4bR,8aS)-4b-(5-amino-1,3,4-oxadiazol-2-yl)-8,8-dimethyl-2-(propan-2-yl)-4b,5,6,7,8,8a,9,10-octahydrophenanthrene-3,4-diol [Han 2019]; (4bR,8aS)-4b-(5-tert-butyl-1,3,4-oxadiazol-2-yl)-8,8-dimethyl-2-(propan-2-yl)-4b,5,6,7,8,8a,9,10-octahydrophenanthrene-3,4-diol [Han 2019]; (4bR,8aS)-4b-(5-tert-butyl-1,3,4-oxadiazol-2-yl)-8,8-dimethyl-2-(propan-2-yl)-5,6,7,8,8a,9-hexahydrophenanthrene-3,4,10(4bH)-trione [Han 2019]; (4bR,8aS)-4b-(5-[(1S)-1-[(hydroxymethyl)amino]ethyl]-1,3,4-oxadiazol-2-yl)-8,8-dimethyl-2-(propan-2-yl)-4b,5,6,7,8,8a,9,10-octahydrophenanthrene-3,4-diol [Han 2019]; (4bR,8aS)-4b-[5-(4-bromophenyl)-1,3,4-oxadiazol-2-yl]-8,8-dimethyl-2-(propan-2-yl)-4b,5,6,7,8,8a,9,10-octahydrophenanthrene-3,4-diol [Han 2019]; (4bR,8aS)-4b-[5-(4-bromophenyl)-1,3,4-oxadiazol-2-yl]-8,8-dimethyl-2-(propan-2-yl)-5,6,7,8,8a,9-hexahydrophenanthrene-3,4,10(4bH)-trione [Han 2019]; (4bR,8aS)-4b-[5-[(dimethylamino)methyl]-1,3,4-oxadiazol-2-yl]-8,8-dimethyl-2-(propan-2-yl)-4b,5,6,7,8,8a,9,10-octahydrophenanthrene-3,4-diol [Han 2019]; 11,12-dihydroxy-7,20-epoxyabieta-8,11,13-trien-20-one [Han 2019]; 11,12-dihydroxy-N-(2-hydroxyethyl)abieta-8(14),9(11),12-trien-20-amide [Han 2019]; 11,12-dihydroxy-N-methylabieta-8(14),9(11),12-trien-20-amide [Han 2019]; 11,12-dihydroxy-N-[(pyridin-3-yl)methyl]abieta-8(14),9(11),12-trien-20-amide [Han 2019]; 11,12-dihydroxy-N-[3-(1H-imidazol-1-yl)propyl]abieta-8(14),9(11),12-trien-20-amide [Han 2019]; 11,12-dihydroxyabieta-8(14),9(11),12-triene-20-hydrazide [Han 2019]; 12-hydroxy-11,20-epoxyabieta-8(14),9(11),12-trien-20-one [Han 2019]; 2-[11,12-dihydroxy-20-oxoabieta-8(14),9(11),12-trien-20-yl]hydrazine-1-carboxamide [Han 2019]; 4-[5-[(4aR,10aS)-5,6-dihydroxy-1,1-dimethyl-7-(propan-2-yl)-1,3,4,9,10,10a-hexahydrophenanthren-4a(2H)-yl]-1,3,4-oxadiazol-2-yl]benzonitrile [Han 2019]; 6,20-epoxyabieta-8,13-diene-7,11,12,20-tetrone [Han 2019]; 7,20-epoxyabieta-8(14),9(11),12-triene-11,12-diol [Han 2019]; 7,20-epoxyabieta-8,13-diene-11,12,20-trione [Han 2019]; 7,20-epoxyabieta-8,13-diene-11,12-dione [Han 2019]; abieta-8(14),9(11),12-triene-11,12,20-triol [Han 2019]; methyl 11,12-dihydroxy-7-(phenylsulfanyl)abieta-8(14),9(11),12-trien-20-oate [Han 2019]; methyl 11,12-dihydroxy-7-methoxyabieta-8(14),9(11),12-trien-20-oate [Han 2019]; methyl 11,12-dihydroxy-7-oxoabieta-8(14),9(11),12-trien-20-oate [Han 2019]
Inhibitors (-) in Homo sapiens: methyl 11,12-dihydroxy-7-[(2-hydroxyethyl)sulfanyl]abieta-8(14),9(11),12-trien-20-oate [Han 2019]; methyl 11,12-dihydroxyabieta-7,9(11),13-trien-20-oate [Han 2019]; methyl 11,12-dihydroxyabieta-8(14),9(11),12-trien-20-oate [Han 2019]; methyl 11-[[tert-butyl(dimethyl)silyl]oxy]-12-hydroxyabieta-8(14),9(11),12-trien-20-oate [Han 2019]; methyl 7,11,12-trioxoabieta-8,13-dien-20-oate [Han 2019]; methyl 7-(butylsulfanyl)-11,12-dihydroxyabieta-8(14),9(11),12-trien-20-oate [Han 2019]; methyl 7-ethoxy-11,12-dihydroxyabieta-8(14),9(11),12-trien-20-oate [Han 2019]; methyl 7-ethoxy-11,12-dioxoabieta-8,13-dien-20-oate [Han 2019]; methyl 7-tert-butoxy-11,12-dioxoabieta-8,13-dien-20-oate [Han 2019]; methyl 7-[(2-hydroxyethyl)sulfanyl]-11,12-dioxoabieta-8,13-dien-20-oate [Han 2019]; N'-(4-bromobenzoyl)-11,12-dihydroxyabieta-8(14),9(11),12-triene-20-hydrazide [Han 2019]; N'-acetyl-11,12-dihydroxyabieta-8(14),9(11),12-triene-20-hydrazide [Han 2019]; N-acetyl-S-((4aR,10aS)-5,6-dihydroxy-7-isopropyl-4a-(methoxycarbonyl)-1,1-dimethyl-1,2,3,4,4a,9,10,10a-octahydrophenanthren-9-yl)-L-cysteine [Han 2019]; N-benzyl-11,12-dihydroxyabieta-8(14),9(11),12-trien-20-amide [Han 2019]; N-[2-(dimethylamino)ethyl]-11,12-dihydroxy-7-oxoabieta-8(14),9(11),12-trien-20-amide [Han 2019]; N-[2-(dimethylamino)ethyl]-11,12-dihydroxyabieta-8(14),9(11),12-trien-20-amide [Han 2019]; tert-butyl [(1R)-1-amino-2-[2-[11,12-dihydroxy-20-oxoabieta-8(14),9(11),12-trien-20-yl]hydrazinyl]-2-oxoethyl]carbamate [Han 2019]; tert-butyl [(1R)-1-[5-[(4aR,10aS)-5,6-dihydroxy-1,1-dimethyl-9-oxo-7-(propan-2-yl)-1,3,4,9,10,10a-hexahydrophenanthren-4a(2H)-yl]-1,3,4-oxadiazol-2-yl]ethyl]carbamate [Han 2019]; tert-butyl [(1S)-1-[5-[(4aR,10aS)-1,1-dimethyl-5,6,9-trioxo-7-(propan-2-yl)-1,3,4,5,6,9,10,10a-octahydrophenanthren-4a(2H)-yl]-1,3,4-oxadiazol-2-yl]ethyl]carbamate [Han 2019]; tert-butyl [(1S)-1-[5-[(4aR,10aS)-5,6-dihydroxy-1,1-dimethyl-7-(propan-2-yl)-1,3,4,9,10,10a-hexahydrophenanthren-4a(2H)-yl]-1,3,4-oxadiazol-2-yl]ethyl]carbamate [Han 2019]; zoledronate [Han 2019]; farnesyl diphosphate (allosteric product inhibition. the product can trap the enzyme in an unreactive state by binding to its allosteric pocket) [Park 2017]
IC50 in Homo sapiens: 0.0001 mM for zoledronate (pH 7.5, 23°C) [Han 2019]; 0.000194 mM for (4bR,8aS)-4b-(5-[(1S)-1-[(hydroxymethyl)amino]ethyl]-1,3,4-oxadiazol-2-yl)-8,8-dimethyl-2-(propan-2-yl)-4b,5,6,7,8,8a,9,10-octahydrophenanthrene-3,4-diol (pH 7.5, 23°C) [Han 2019]; 0.000234 mM for methyl 7-tert-butoxy-11,12-dioxoabieta-8,13-dien-20-oate (pH 7.5, 23°C) [Han 2019]; 0.000252 mM for tert-butyl [(1S)-1-[5-[(4aR,10aS)-1,1-dimethyl-5,6,9-trioxo-7-(propan-2-yl)-1,3,4,5,6,9,10,10a-octahydrophenanthren-4a(2H)-yl]-1,3,4-oxadiazol-2-yl]ethyl]carbamate (pH 7.5, 23°C) [Han 2019]; 0.000289 mM for (4bR,8aS)-4b-(5-acetyl-1,3,4-oxadiazol-2-yl)-8,8-dimethyl-2-(propan-2-yl)-5,6,7,8,8a,9-hexahydrophenanthrene-3,4,10(4bH)-trione (pH 7.5, 23°C) [Han 2019]; 0.000335 mM for (4bR,8aS)-4b-(5-tert-butyl-1,3,4-oxadiazol-2-yl)-8,8-dimethyl-2-(propan-2-yl)-5,6,7,8,8a,9-hexahydrophenanthrene-3,4,10(4bH)-trione (pH 7.5, 23°C) [Han 2019]; 0.000389 mM for 6,20-epoxyabieta-8,13-diene-7,11,12,20-tetrone (pH 7.5, 23°C) [Han 2019]; 0.000473 mM for 7,20-epoxyabieta-8,13-diene-11,12,20-trione (pH 7.5, 23°C) [Han 2019]; 0.00052 mM for tert-butyl [(1R)-1-amino-2-[2-[11,12-dihydroxy-20-oxoabieta-8(14),9(11),12-trien-20-yl]hydrazinyl]-2-oxoethyl]carbamate (pH 7.5, 23°C) [Han 2019]; 0.000523 mM for methyl 7,11,12-trioxoabieta-8,13-dien-20-oate (pH 7.5, 23°C) [Han 2019]; 0.000596 mM for 7,20-epoxyabieta-8,13-diene-11,12-dione (pH 7.5, 23°C) [Han 2019]; 0.000644 mM for tert-butyl [(1S)-1-[5-[(4aR,10aS)-5,6-dihydroxy-1,1-dimethyl-7-(propan-2-yl)-1,3,4,9,10,10a-hexahydrophenanthren-4a(2H)-yl]-1,3,4-oxadiazol-2-yl]ethyl]carbamate (pH 7.5, 23°C) [Han 2019]; 0.0008 mM for N'-(4-bromobenzoyl)-11,12-dihydroxyabieta-8(14),9(11),12-triene-20-hydrazide (pH 7.5, 23°C) [Han 2019]; 0.000833 mM for methyl 11,12-dihydroxyabieta-7,9(11),13-trien-20-oate (pH 7.5, 23°C) [Han 2019]; 0.000859 mM for (4bR,8aS)-4b-(5-amino-1,3,4-oxadiazol-2-yl)-8,8-dimethyl-2-(propan-2-yl)-4b,5,6,7,8,8a,9,10-octahydrophenanthrene-3,4-diol (pH 7.5, 23°C) [Han 2019]; 0.000865 mM for methyl 11,12-dihydroxyabieta-8(14),9(11),12-trien-20-oate (pH 7.5, 23°C) [Han 2019]; 0.000914 mM for 11,12-dihydroxy-N-(2-hydroxyethyl)abieta-8(14),9(11),12-trien-20-amide (pH 7.5, 23°C) [Han 2019]; 0.0011 mM for (4bR,8aS)-4b-[5-[(dimethylamino)methyl]-1,3,4-oxadiazol-2-yl]-8,8-dimethyl-2-(propan-2-yl)-4b,5,6,7,8,8a,9,10-octahydrophenanthrene-3,4-diol (pH 7.5, 23°C) [Han 2019]; 0.0011 mM for methyl 11,12-dihydroxy-7-methoxyabieta-8(14),9(11),12-trien-20-oate (pH 7.5, 23°C) [Han 2019]
IC50 in Homo sapiens: 0.0012 mM for N-[2-(dimethylamino)ethyl]-11,12-dihydroxyabieta-8(14),9(11),12-trien-20-amide (pH 7.5, 23°C) [Han 2019]; 0.0013 mM for methyl 11,12-dihydroxy-7-[(2-hydroxyethyl)sulfanyl]abieta-8(14),9(11),12-trien-20-oate (pH 7.5, 23°C) [Han 2019]; 0.0015 mM for N'-acetyl-11,12-dihydroxyabieta-8(14),9(11),12-triene-20-hydrazide (pH 7.5, 23°C) [Han 2019]; 0.0022 mM for (4bR,8aS)-4b-(5-tert-butyl-1,3,4-oxadiazol-2-yl)-8,8-dimethyl-2-(propan-2-yl)-4b,5,6,7,8,8a,9,10-octahydrophenanthrene-3,4-diol (pH 7.5, 23°C) [Han 2019]; 0.0027 mM for 11,12-dihydroxy-N-methylabieta-8(14),9(11),12-trien-20-amide (pH 7.5, 23°C) [Han 2019]; 0.0027 mM for 11,12-dihydroxy-N-[(pyridin-3-yl)methyl]abieta-8(14),9(11),12-trien-20-amide (pH 7.5, 23°C) [Han 2019]; 0.0031 mM for 2-[11,12-dihydroxy-20-oxoabieta-8(14),9(11),12-trien-20-yl]hydrazine-1-carboxamide (pH 7.5, 23°C) [Han 2019]; 0.00603 mM for N-benzyl-11,12-dihydroxyabieta-8(14),9(11),12-trien-20-amide (pH 7.5, 23°C) [Han 2019]; 0.0074 mM for 4-[5-[(4aR,10aS)-5,6-dihydroxy-1,1-dimethyl-7-(propan-2-yl)-1,3,4,9,10,10a-hexahydrophenanthren-4a(2H)-yl]-1,3,4-oxadiazol-2-yl]benzonitrile (pH 7.5, 23°C) [Han 2019]; 0.0078 mM for abieta-8(14),9(11),12-triene-11,12,20-triol (pH 7.5, 23°C) [Han 2019]; 0.008 mM for 11,12-dihydroxy-N-[3-(1H-imidazol-1-yl)propyl]abieta-8(14),9(11),12-trien-20-amide (pH 7.5, 23°C) [Han 2019]; 0.008 mM for N-[2-(dimethylamino)ethyl]-11,12-dihydroxy-7-oxoabieta-8(14),9(11),12-trien-20-amide (pH 7.5, 23°C) [Han 2019]; 0.0086 mM for methyl 7-ethoxy-11,12-dioxoabieta-8,13-dien-20-oate (pH 7.5, 23°C) [Han 2019]; 0.0106 mM for 12-hydroxy-11,20-epoxyabieta-8(14),9(11),12-trien-20-one (pH 7.5, 23°C) [Han 2019]; 0.0125 mM for methyl 7-(butylsulfanyl)-11,12-dihydroxyabieta-8(14),9(11),12-trien-20-oate (pH 7.5, 23°C) [Han 2019]; 0.0125 mM for tert-butyl [(1R)-1-[5-[(4aR,10aS)-5,6-dihydroxy-1,1-dimethyl-9-oxo-7-(propan-2-yl)-1,3,4,9,10,10a-hexahydrophenanthren-4a(2H)-yl]-1,3,4-oxadiazol-2-yl]ethyl]carbamate (pH 7.5, 23°C) [Han 2019]; 0.0133 mM for 11,12-dihydroxy-7,20-epoxyabieta-8,11,13-trien-20-one (pH 7.5, 23°C) [Han 2019]; 0.0133 mM for methyl 7-ethoxy-11,12-dihydroxyabieta-8(14),9(11),12-trien-20-oate (pH 7.5, 23°C) [Han 2019]; 0.0137 mM for (4bR,8aS)-4b-[5-(4-bromophenyl)-1,3,4-oxadiazol-2-yl]-8,8-dimethyl-2-(propan-2-yl)-5,6,7,8,8a,9-hexahydrophenanthrene-3,4,10(4bH)-trione (pH 7.5, 23°C) [Han 2019]; 0.0187 mM for 7,20-epoxyabieta-8(14),9(11),12-triene-11,12-diol (pH 7.5, 23°C) [Han 2019]; 0.0227 mM for methyl 7-[(2-hydroxyethyl)sulfanyl]-11,12-dioxoabieta-8,13-dien-20-oate (pH 7.5, 23°C) [Han 2019]
IC50 in Homo sapiens: 0.0251 mM for (4bR,8aS)-4b-[5-(4-bromophenyl)-1,3,4-oxadiazol-2-yl]-8,8-dimethyl-2-(propan-2-yl)-4b,5,6,7,8,8a,9,10-octahydrophenanthrene-3,4-diol (pH 7.5, 23°C) [Han 2019]; 0.02564 mM for N-acetyl-S-((4aR,10aS)-5,6-dihydroxy-7-isopropyl-4a-(methoxycarbonyl)-1,1-dimethyl-1,2,3,4,4a,9,10,10a-octahydrophenanthren-9-yl)-L-cysteine (pH 7.5, 23°C) [Han 2019]; 0.028 mM for methyl 11,12-dihydroxy-7-(phenylsulfanyl)abieta-8(14),9(11),12-trien-20-oate (pH 7.5, 23°C) [Han 2019]; 0.035 mM for 11,12-dihydroxyabieta-8(14),9(11),12-triene-20-hydrazide (pH 7.5, 23°C) [Han 2019]; 0.0412 mM for methyl 11,12-dihydroxy-7-oxoabieta-8(14),9(11),12-trien-20-oate (pH 7.5, 23°C) [Han 2019]; 0.0563 mM for methyl 11-[[tert-butyl(dimethyl)silyl]oxy]-12-hydroxyabieta-8(14),9(11),12-trien-20-oate (pH 7.5, 23°C) [Han 2019]
Function in Homo sapiens: drug target (the enzyme is a target for treating bone resorption diseases and some cancers) [Han 2019]
Source tissue in Homo sapiens: pancreatic cancer cell line [Han 2019]
Variants in Homo sapiens: F239A (the IC50 of CA28a against the F239A mutant enzyme is about 500% larger than against wild type protein) [Han 2019]; N59A (CA28a exhibits the same IC50 against the N59A mutant enzyme ass against wild type protein) [Han 2019]
pH optimum in Homo sapiens: 7.5 (assay at) [Han 2019]
Temperature optimum in Homo sapiens: 23 °C (assay at) [Han 2019]
Crystal structure in Homo sapiens: vapour diffusion in a sitting drop at 22°C. Crystalized in the presence of farnesyl diphosphate, and its X-ray structure is determined at 1.9 A resolution [Park 2017]
Cloning in Homo sapiens: the enzyme with an N-terminal His6 tag is transformed into Escherichia coli BL21 (DE3) cells [Park 2017]
Names used in Homo sapiens: FPPS [Park 2017]

Protein in Picea abies: D2IT07 (bifunctional geranyl diphosphate synthase and geranylgeranyl diphosphate synthase) [Schmidt 2010]; Norway spruce [Schmidt 2011]
Substrates and products in Picea abies: dimethylallyl diphosphate + isopentenyl diphosphate -> diphosphate + geranyl diphosphate (product: geranylgeranyl diphosphate activity of enzyme leads to additional production of geranylgeranyl diphosphate. The ratio of geranyl diphosphate to geranylgeranyl diphosphate produced averages approximately 9:1. No synthesis of farnesyl diphosphate) [Schmidt 2010]; dimethylallyl diphosphate + isopentenyl diphosphate -> geranyl diphosphate + diphosphate (product: isoform IDS1 shows 90% yield, isoform IDS2 shows 100% yield) [Schmidt 2011]
Metals and ions in Picea abies: Mg2+ (required, activity reaches its highest value at 10 mM MgCl2. At 5 or 15 mM MgCl2, activity is about 65% of maximum) [Schmidt 2010]
KM in Picea abies: 0.39 mM for dimethylallyl diphosphate [Schmidt 2010]
kcat in Picea abies: 1.4 s-1 for dimethylallyl diphosphate [Schmidt 2010]
Expression in Picea abies: up-regulated (treatment with methyl jasmonate dramatically increases expression level in sapling) [Schmidt 2010]; up-regulated (in bark tissues after methyl jasmonate spraying, isoform IDS1 shows increased transcript level at the site of treatment) [Schmidt 2011]
Source tissue in Picea abies: bark (of sapling) [Schmidt 2010]; epithelial cell (protein is localized to epithelial cells surrounding the traumatic resin ducts) [Schmidt 2010]; sapling (expression is restricted to wood and bark) [Schmidt 2010]; xylem (of sapling) [Schmidt 2010]; bark [Schmidt 2011]
Variants in Picea abies: DelP173/DelP174 (decrease in reaction rate) [Schmidt 2010]; G257D/P174C (little effect on reactionrate, no effect on product composition) [Schmidt 2010]; I161M (little effect on reactionrate, no effect on product composition) [Schmidt 2010]; I235T (decrease in reactionrate, single product is geranyldiphosphate) [Schmidt 2010]; L180F (little effect on reactionrate, product composition is about 98% geranyldiphosphate, 12% geranygeranyl diphosphate) [Schmidt 2010]; L180F/P174C (little effect on reactionrate, product composition is about 98% geranyldiphosphate, 12% geranygeranyl diphosphate) [Schmidt 2010]; L273F (decrease in reactionrate, single product is geranyl diphosphate) [Schmidt 2010]; M159I (little effect on reactionrate, no effect on product composition) [Schmidt 2010]; M165C (little effect on reactionrate, no effect on product composition) [Schmidt 2010]; M165Y (little effect on reactionrate, product composition is about 90% geranyldiphosphate, 10% farnesyl diphosphate) [Schmidt 2010]; M175I (little effect on reactionrate, product composition is about 95% geranyldiphosphate, 3% farnesyl diphosphate, 25% geranygeranyl diphosphate) [Schmidt 2010]; M175I/P174C (little effect on reactionrate, single product is geranyldiphosphate) [Schmidt 2010]; M175I/P174S (little effect on reactionrate, no effect on product composition) [Schmidt 2010]; P174C (little effect on reactionrate, no effect on product composition) [Schmidt 2010]; P174S (little effect on reactionrate, no effect on product composition) [Schmidt 2010]; V227M (decrease in reactionrate) [Schmidt 2010]; V240L (decrease in reactionrate, no effect on product composition) [Schmidt 2010]
Subunits in Picea abies: x * 40000, SDS-PAGE of recombinant protein [Schmidt 2010]
Molecular weight in Picea abies: 40000 Da (x * 40000, SDS-PAGE of recombinant protein) [Schmidt 2010]
Cloning in Picea abies: expression in Escherichia coli and in Picea abies embryogenic tissue [Schmidt 2010]
Names used in Picea abies: isoprenyl diphosphate synthase [Schmidt 2010, Schmidt 2011]; GPP synthase [Schmidt 2011]; GPPS [Schmidt 2011]; IDS [Schmidt 2011]; IDS1 (isoform) [Schmidt 2011]; IDS2 (isoform) [Schmidt 2011]

Protein in Corynebacterium glutamicum: studied in [Heider 2014]
Natural substrates and products in Corynebacterium glutamicum: dimethylallyl diphosphate + isopentenyl diphosphate <=> diphosphate + geranyl diphosphate (highest catalytic efficiency) [Heider 2014]; diphosphate + geranyl diphosphate <=> dimethylallyl diphosphate + isopentenyl diphosphate [Heider 2014]
Substrates and products in Corynebacterium glutamicum: diphosphate + farnesyl diphosphate <=> ? [Heider 2014]
Metals and ions in Corynebacterium glutamicum: Mg2+ (required for activity) [Heider 2014]
KM in Corynebacterium glutamicum: 0.008 mM for isopentenyl diphosphate (at pH 7.5 and 30°C) [Heider 2014]; 0.008 mM for dimethylallyl diphosphate (at pH 7.5 and 30°C) [Heider 2014]; 0.008 mM for geranyl diphosphate (at pH 7.5 and 30°C) [Heider 2014]; 0.02 mM for farnesyl diphosphate (at pH 7.5 and 30°C) [Heider 2014]
kcat in Corynebacterium glutamicum: 0.1 s-1 for geranyl diphosphate (at pH 7.5 and 30°C) [Heider 2014]; 0.4 s-1 for farnesyl diphosphate (at pH 7.5 and 30°C) [Heider 2014]; 1.1 s-1 for isopentenyl diphosphate (at pH 7.5 and 30°C) [Heider 2014]; 1.1 s-1 for dimethylallyl diphosphate (at pH 7.5 and 30°C) [Heider 2014]
kcat/KM in Corynebacterium glutamicum: 9 mM-1 s-1 for geranyl diphosphate (at pH 7.5 and 30°C) [Heider 2014]; 34 mM-1 s-1 for farnesyl diphosphate (at pH 7.5 and 30°C) [Heider 2014]; 140 mM-1 s-1 for isopentenyl diphosphate (at pH 7.5 and 30°C) [Heider 2014]; 140 mM-1 s-1 for dimethylallyl diphosphate (at pH 7.5 and 30°C) [Heider 2014]
Subunits in Corynebacterium glutamicum: homotetramer (4 * 39600, SDS-PAGE) [Heider 2014]
Molecular weight in Corynebacterium glutamicum: 39600 Da [Heider 2014]; 158000 Da (gel filtration) [Heider 2014]
Temperature optimum in Corynebacterium glutamicum: 30-35 °C [Heider 2014]
Thermal stability in Corynebacterium glutamicum: 40 °C (the enzyme is stable at temperature below 50°C, while after 1 h at 40°C, the enzyme activity is reduced by about 80%) [Heider 2014]
Names used in Corynebacterium glutamicum: geranylgeranyl pyrophosphate synthase [Heider 2014]; GPP (C5) synthase [Heider 2014]; IdsA [Heider 2014]

Protein in Phaedon cochleariae: studied in [Frick 2013]
Natural substrates and products in Phaedon cochleariae: dimethylallyl diphosphate + isopentenyl diphosphate -> diphosphate + geranyl diphosphate (the enzyme is involved in the biosynthesis of the monoterpenoid precursors needed for formation of the defensive compound chrysomelidial. Geranyl diphosphate is needed for the de novo synthesis of the cyclopentanoid monoterpene iridoids, defensive compounds that are produced during the entire larval stage of Phaedon cochleariae) [Frick 2013]
Substrates and products in Phaedon cochleariae: dimethylallyl diphosphate + isopentenyl diphosphate -> diphosphate + geranyl diphosphate (the enzyme is bifunctional and produces (2E,6E)-farnesyl diphosphate or geranyl diphosphate from dimethylallyl diphosphate and isopentenyl diphosphate depending on the divalent metal cofactor present. The enzyme is far more active with Co2+ as an additive than with any other tested metal ion. In the presence of Co2+ or Mn2+, with dimethylallyl diphosphate as a cosubstrate, it produces about 96% geranyl diphosphate and only 4% farnesyl diphosphate. In contrast, with Mg2+ as an additive, the enzyme produces 18% geranyl diphosphate and farnesyl diphosphate) [Frick 2013]
Metals and ions in Phaedon cochleariae: Co2+ (with dimethylallyl diphosphate and isopentenyl diphosphate the enzyme is far more active with Co2+ as an additive than with any other tested metal ion. In the presence of Co2+ or Mn2+, with dimethylallyl diphosphate as a cosubstrate, the enzyme produces about 96% geranyl diphosphate and only 4% farnesyl diphosphate. In contrast, with Mg2+ as an additive, PcIDS1 produces 18% geranyl diphosphate and 82% farnesyl diphosphate) [Frick 2013]; Mg2+ (with dimethylallyl diphosphate and isopentenyl diphosphate the enzyme is far more active with Co2+ as an additive than with any other tested metal ion. In the presence of Co2+ or Mn2+, with dimethylallyl diphosphate as a cosubstrate, the enzyme produces about 96% geranyl diphosphate and only 4% farnesyl diphosphate. In contrast, with Mg2+ as an additive, PcIDS1 produces 18% geranyl diphosphate and 82% farnesyl diphosphate) [Frick 2013]; the enzyme is inactive without adding divalent metal cations [Frick 2013]
Inhibitors (-) in Phaedon cochleariae: isopentenyl diphosphate (substrate inhibition) [Frick 2013]
Ki in Phaedon cochleariae: 0.573 mM for isopentenyl diphosphate (fixed substrate dimethylallyl diphosphate (0.05 mM), pH and temperature not specified in the publication, metal cofactor: Mg2+) [Frick 2013]
KM in Phaedon cochleariae: 0.00084 mM for isopentenyl diphosphate (fixed substrate dimethylallyl diphosphate (0.05 mM), pH and temperature not specified in the publication, metal cofactor: Co2+) [Frick 2013]; 0.0116 mM for dimethylallyl diphosphate (fixed substrate isopentenyl diphosphate (0.015 mM), pH and temperature not specified in the publication, metal cofactor: Co2+) [Frick 2013]; 0.0118 mM for isopentenyl diphosphate (fixed substrate dimethylallyl diphosphate (0.05 mM), pH and temperature not specified in the publication, metal cofactor: Mg2+) [Frick 2013]; 1.103 mM for dimethylallyl diphosphate (fixed substrate isopentenyl diphosphate (0.015 mM), pH and temperature not specified in the publication, metal cofactor: Mg2+) [Frick 2013]
Function in Phaedon cochleariae: physiological function (the enzyme is involved in the biosynthesis of the monoterpenoid precursors needed for formation of the defensive compound chrysomelidial) [Frick 2013]
Subunits in Phaedon cochleariae: dimer (2 * 45800, the enzyme is always present as a dimer regardless of the added cofactor, in the case of Mg2+, the dimeric protein possesses the largest volume (93800 Da), most likely due to a more relaxed conformation. With Co2+, the enzyme seems to have a more compact conformation (87600 Da), which may be responsible for the change in product spectrum calculated from sequence) [Frick 2013]
Molecular weight in Phaedon cochleariae: 45800 Da (2 * 45800, the enzyme is always present as a dimer regardless of the added cofactor, in the case of Mg2+, the dimeric protein possesses the largest volume (93800 Da), most likely due to a more relaxed conformation. With Co2+, the enzyme seems to have a more compact conformation (87600 Da), which may be responsible for the change in product spectrum calculated from sequence) [Frick 2013]; 87600 Da (enzyme-Co2+ complex, gel filtration) [Frick 2013]; 93800 Da (enzyme-Mg2+ complex, gel filtration) [Frick 2013]
pI in Phaedon cochleariae: 8.63 (calculated from sequence) [Frick 2013]
Cloning in Phaedon cochleariae: expresion in Escherichia coli after truncation of the signal sequence at the 5'-end of the coding region [Frick 2013]
Names used in Phaedon cochleariae: PcIDS1 [Frick 2013]

Protein in Mentha x piperita: studied in [Chang 2010]; Q9SBR4 (small subunit of GPP synthase) [Nagegowda 2010]; Q9SBR3, Q9SBR4 (large subunit and small subunit) [Zhou 2015]; Q9SBR3, Q9SBR4 (large and small subunit) [Liu 2014]
Natural substrates and products in Mentha x piperita: in vitro, but not in vivo, enzyme shows additional geranylgeranyl diphosphate synthase activity, EC 2.5.1.29 [Chang 2010]; dimethylallyl diphosphate + isopentenyl diphosphate -> diphosphate + geranyl diphosphate [Zhou 2015, Liu 2014]
Substrates and products in Mentha x piperita: dimethylallyl diphosphate + isopentenyl diphosphate -> diphosphate + geranyl diphosphate [Chang 2010]; dimethylallyl diphosphate + isopentenyl diphosphate -> geranyl diphosphate + diphosphate [Nagegowda 2010]
Localisation in Mentha x piperita: cytosol [Nagegowda 2010]
Subunits in Mentha x piperita: tetramer (enzyme forms a heterotetramer of two catalytic large plus two regulatory small subunits, crystallization data.) [Chang 2010]; heterodimer [Nagegowda 2010]; heterotetramer [Zhou 2015]
Crystal structure in Mentha x piperita: enzyme forms a heterotetramer of two catalytic large plus two regulatory small subunits. No activity is detected for individually expressed large or small subunits [Chang 2010]
Cloning in Mentha x piperita: expressed in Escherichia coli [Zhou 2015]
Names used in Mentha x piperita: GPP synthase [Nagegowda 2010]; GPPS [Nagegowda 2010, Zhou 2015, Liu 2014]; geranyl pyrophosphate synthase [Zhou 2015, Liu 2014]

Protein in Haematococcus lacustris: A0A0K0TQ44 (i..e. Haematococcus pluvialis) [Lao 2018]
Natural substrates and products in Haematococcus lacustris: (2E,6E)-farnesyl diphosphate + isopentenyl diphosphate -> diphosphate + geranylgeranyl diphosphate (reaction of EC 2.5.1.29, the enzyme catalyze the sequential head-to-tail addition of three C5 molecules of isopentenyl diphosphate to dimethylallyl diphosphate with the concomitant release of pyrophosphate. Under environmental stresses, Haematococcus pluvialis accumulates large amounts of carotenoids. Scale of carotenoid biosynthesis depends on availability of geranylgeranyl pyrophosphate precursor, which is supplied by GGPP synthase through sequential 1'-4 condensation of three isopentenyl pyrophosphates into dimethylallyl pyrophosphate) [Lao 2018]; dimethylallyl diphosphate + isopentenyl diphosphate -> diphosphate + geranyl diphosphate (the enzyme catalyze the sequential head-to-tail addition of three C5 molecules of isopentenyl diphosphate to dimethylallyl diphosphate with the concomitant release of pyrophosphate. Under environmental stresses, Haematococcus pluvialis accumulates large amounts of carotenoids. Scale of carotenoid biosynthesis depends on availability of geranylgeranyl pyrophosphate precursor, which is supplied by GGPP synthase through sequential 1'-4 condensation of three isopentenyl pyrophosphates into dimethylallyl pyrophosphate) [Lao 2018]; geranyl diphosphate + isopentenyl diphosphate -> diphosphate + (2E,6E)-farnesyl diphosphate (reaction of EC 2.5.1.10, the enzyme catalyze the sequential head-to-tail addition of three C5 molecules of isopentenyl diphosphate to dimethylallyl diphosphate with the concomitant release of pyrophosphate. Under environmental stresses, Haematococcus pluvialis accumulates large amounts of carotenoids. Scale of carotenoid biosynthesis depends on availability of geranylgeranyl pyrophosphate precursor, which is supplied by GGPP synthase through sequential 1'-4 condensation of three isopentenyl pyrophosphates into dimethylallyl pyrophosphate) [Lao 2018]
Substrates and products in Haematococcus lacustris: (2E,6E)-farnesyl diphosphate + isopentenyl diphosphate -> diphosphate + geranylgeranyl diphosphate (reaction of EC 2.5.1.29, the enzyme catalyze the sequential head-to-tail addition of three C5 molecules of isopentenyl diphosphate to dimethylallyl diphosphate with the concomitant release of pyrophosphate) [Lao 2018]; dimethylallyl diphosphate + isopentenyl diphosphate -> diphosphate + geranyl diphosphate (the enzyme catalyze the sequential head-to-tail addition of three C5 molecules of isopentenyl diphosphate to dimethylallyl diphosphate with the concomitant release of pyrophosphate) [Lao 2018]; geranyl diphosphate + isopentenyl diphosphate -> diphosphate + (2E,6E)-farnesyl diphosphate (reaction of EC 2.5.1.10, the enzyme catalyze the sequential head-to-tail addition of three C5 molecules of isopentenyl diphosphate to dimethylallyl diphosphate with the concomitant release of pyrophosphate) [Lao 2018]
KM in Haematococcus lacustris: 0.008 mM for dimethylallyl diphosphate (pH 7.2, 20°C) [Lao 2018]; 0.012 mM for geranyl diphosphate (pH 7.2, 20°C) [Lao 2018]; 0.019 mM for (2E,6E)-farnesyl diphosphate (pH 7.2, 20°C) [Lao 2018]; 0.039 mM for isopentenyl diphosphate (pH 7.2, 20°C) [Lao 2018]
Function in Haematococcus lacustris: metabolism (under environmental stresses, Haematococcus pluvialis accumulates large amounts of carotenoids. Scale of carotenoid biosynthesis depends on availability of geranylgeranyl pyrophosphate precursor, which is supplied by geranylgeranyl pyrophosphate synthase through sequential 1'-4 condensation of three isopentenyl pyrophosphates into dimethylallyl pyrophosphate. Transcription of geranylgeranyl pyrophosphate synthase genes, morphological transformation, and carotenoid biosynthesis are differentially induced by environmental stresses, while the products of the enzyme are low in vivo, implying that most of prenyl pyrophosphate flux is shunted into carotenoid biosynthesis) [Lao 2018]; physiological function (under environmental stresses, Haematococcus pluvialis accumulates large amounts of carotenoids. Scale of carotenoid biosynthesis depends on availability of geranylgeranyl pyrophosphate precursor, which is supplied by geranylgeranyl pyrophosphate synthase through sequential 1'-4 condensation of three isopentenyl pyrophosphates into dimethylallyl pyrophosphate. Transcription of geranylgeranyl pyrophosphate synthase genes, morphological transformation, and carotenoid biosynthesis are differentially induced by environmental stresses, while the products of the enzyme are low in vivo, implying that most of prenyl pyrophosphate flux is shunted into carotenoid biosynthesis) [Lao 2018]
Names used in Haematococcus lacustris: HpGGPPS [Lao 2018]

References:
[Chang 2010] Chang, T.H.; Hsieh, F.L.; Ko, T.P.; Teng, K.H.; Liang, P.H.; Wang, A.H. Structure of a heterotetrameric geranyl pyrophosphate synthase from mint (Mentha piperita) reveals intersubunit regulation (2010), Plant Cell, 22, 454-467.
[Schmidt 2010] Schmidt, A.; Waechtler, B.; Temp, U.; Krekling, T.; Seguin, A.; Gershenzon, J. A bifunctional geranyl and geranylgeranyl diphosphate synthase is involved in terpene oleoresin formation in Picea abies (2010), Plant Physiol., 152, 639-655.
[Nagegowda 2010] Nagegowda, D. The small subunit of geranyl diphosphate synthase: A tool to improve aroma and flavour by metabolic engineering (2010), J. Biosci., 35, 167-169.
[Schmidt 2011] Schmidt, A.; Nagel, R.; Krekling, T.; Christiansen, E.; Gershenzon, J.; Krokene, P. Induction of isoprenyl diphosphate synthases, plant hormones and defense signalling genes correlates with traumatic resin duct formation in Norway spruce (Picea abies) (2011), Plant Mol. Biol., 77, 577-590.
[Frick 2013] Frick, S.; Nagel, R.; Schmidt, A.; Bodemann, R.R.; Rahfeld, P.; Pauls, G.; Brandt, W.; Gershenzon, J.; Boland, W.; Burse, A. Metal ions control product specificity of isoprenyl diphosphate synthases in the insect terpenoid pathway (2013), Proc. Natl. Acad. Sci. USA, 110, 4194-4199.
[Zhou 2015] Zhou, J.; Wang, X.; Kuang, M.; Wang, L.; Luo, H.; Mo, Y.; Wu, R. Protonation-triggered carbon-chain elongation in geranyl pyrophosphate synthase (GPPS) (2015), ACS Catal., 5, 4466-4478.
[Heider 2014] Heider, S.A.; Peters-Wendisch, P.; Beekwilder, J.; Wendisch, V.F. IdsA is the major geranylgeranyl pyrophosphate synthase involved in carotenogenesis in Corynebacterium glutamicum (2014), FEBS J., 281, 4906-4920.
[Liu 2014] Liu, Z.; Zhou, J.; Wu, R.; Xu, J. Mechanism of assembling isoprenoid building blocks 1. elucidation of the structural motifs for substrate binding in geranyl pyrophosphate synthase (2014), J. Chem. Theory Comput., 10, 5057-5067.
[Han 2019] Han, S.; Li, X.; Xia, Y.; Yu, Z.; Cai, N.; Malwal, S.R.; Han, X.; Oldfield, E.; Zhang, Y. Farnesyl pyrophosphate synthase as a target for drug development discovery of natural-product-derived inhibitors and their activity in pancreatic cancer cells (2019), J. Med. Chem., 62, 10867-10896 .
[Park 2017] Park, J.; Zielinski, M.; Magder, A.; Tsantrizos, Y.S.; Berghuis, A.M. Human farnesyl pyrophosphate synthase is allosterically inhibited by its own product (2017), Nat. Commun., 8, 14132 .
[Lao 2018] Lao, Y.M.; Jin, H.; Zhou, J.; Zhang, H.J.; Zhu, X.S.; Cai, Z.H. A Novel Hydrolytic Activity of Tri-Functional Geranylgeranyl Pyrophosphate Synthase in Haematococcus pluvialis (2018), Plant Cell Physiol., 59, 2536-2548 .